Pathway figure: Autophagy in health and disease: From molecular mechanisms to therapeutic target
Paper: Autophagy in health and disease: From molecular mechanisms to therapeutic target. Guang Lu, et al. MedComm (2020). 2022 Sep;3(3):e150. PMC9271889, F5
Candidate Homo sapiens genes, from OCR of the figure and alias matching: ULK1, ATG12, TMEM41B, ACE2, ATG16L1, STX17, SNAP29
Candidate Mus musculus genes, from OCR of the figure and alias matching: Ulk1, Atg12, Tmem41b, Ace2, Atg16l1, Rab7, Stx17, Snap29

Caption: Targeting the autophagy‐lysosome pathway as novel therapeutic strategies for COVID‐19. The replication cycle of SARS‐CoV‐2 consists of six consecutive steps, as well as the cross‐talks of this cycle with the autophagy–lysosome pathway are presented. The red boxes indicate that the lysosomotropic agents targeting the autophagy–lysosome pathway are under development as therapeutics against COVID‐19
